Category: Motor Neuron Disease, Secondary
Organism: Homo sapiens
Source: DisGeNet, disease

Members (4):
PNPLA6, PRDX3, SOD1, VIM